Relations of Homo sapiens PPP3CB in HumanCyc, through Pathway Commons
Pathway Commons derived these pairs by rule from the database's reactions. Any PMIDs belong to those reactions, and may not test the pair.

PPP3CB catalyses a step that precedes the step catalysed by GALNT1 [PMID 7592619, 8690719]; GALNT10; GALNT11; GALNT12; GALNT13; GALNT14; GALNT15; GALNT16; GALNT17; GALNT18; GALNT2; GALNT3; GALNT4; GALNT5; GALNT6; GALNT7; GALNT8; GALNT9; GALNTL6; OGT [PMID 2137449]; SELENOO [PMID 30270044].